# cGMP-dependent protein kinase

Organism: Homo sapiens

## Subunits
cGMP-dependent protein kinase 1 (PRKG1, UniProt Q13976), EC 2.7.11.12. Phosphorylates PPP1R12A
cGMP-dependent protein kinase 2 (PRKG2, UniProt Q13237), EC 2.7.11.12. ATP + a protein = ADP + a phosphoprotein

## Regulation
Cyclic GMP activates (+) cGMP-dependent protein kinase
cGMP-dependent protein kinase inhibits (-) Potassium voltage-gated channel KQT-like subfamily
cGMP-dependent protein kinase inhibits (-) Potassium voltage-gated channel, KQT-like subfamily